KIAA1429: innate immunity interactions
Curated in InnateDB. Organism: Homo sapiens.

- ZNF645 interacts with KIAA1429 (physical association). anti tag coimmunoprecipitation, epithelial cell, embryonic kidney cell line, PMID 26186194